SynGO synapse annotation of Gpsm2
GO-CAM causal activity model. Organism: Rattus norvegicus.
Rationale: Figure 1: mPins ( mouse PINS, aka. LGN, gene GPSM2) interacts with SAP102 (DLG3) and PSD95 (DLG4) in Y2H and pulldown assays. Figure 5: Immunofluorescence imaging was used to investigate targeting of mPins (GPSM2) to dendritic spines. "mPins is enriched in dendritic spines where it colocalizes with native PSD-95 and SAP102" Figure S1: Immunogold electron microscopy in the CA1 region of the hippocampus in P10 rat brain sections showed synaptic subcellular localization to postsynaptic densities, as well as apical dendrites (including some vescicular structures, authors suggest early endosomes). Furthermore, RER and Golgi localization was observed. Figure 8: A pulldown of GDP-bound Gαi (pan antibody) yields mPins (GPSM2) and postsynaptic proteins NR2B, NR1, SAP102 (DLG3), and over-expression of mPins increased surface expression (/puncta) of NR2B in dendrites of cultured hippocampal neurons. Taken together, Gαi(GNAI)-mPins(GPSM2) complex functions in trafficking of NR2B in hippocampal neurons.. Experimental description: species: authors refer to PMID: 11567040, which in turn refers to PMID: 11163274; "Briefly, hippocampi were dissected from E18 Sprague-Dawley rats (Harlan) and dissociated in 0.25% trypsin." antibody: "mPins antibodies were characterized previously PMID:11781568" "RNAi was carried out using siRNA as described PMID:11781568" to disambiguate the target gene; 1) referenced paper PMID:11781568 that generated the antibody also used siRNA to target LGN(PINS homolog); "The sequence of the region targeted for siRNA in human LGN cDNA is GCTGCAGTTCAAGTTGGAACT" 2) nucleotide BLAST confirms GenBank NM_001321038 as top-hit, "G protein signaling modulator 2 (GPSM2)" with synonyms "LGN; PINS" second antibody, denoted mPins420 in this paper, which was originally characterized in PMID:11832491 ; "For LGN antisera, a peptide from human LGN (Ser420-Lys449) was synthesized and conjugated for generation of rabbit polyclonal antisera using the Peptide Synthesis and Antibody Production Facility at the Medical University of South Carolina. The antisera were affinity-purified prior to use for immunoblotting and immunocytochemistry as described previously"

Annotated activities:
1. activity of Gpsm2 [cell-based assay, confocal microscopy, direct assay, electron microscopy, immunodetection assay: PMID 16299499]
   part of: neurotransmitter receptor localization to postsynaptic specialization membrane [PMID 16299499]

Gene products: Gpsm2